Firemaster 550
organism not stated, Comparative Toxicogenomics Database, MeSH C000591741

Firemaster 550 binds to protein:
- AHR (PMID 27957850)
